Source: MetaCyc pathway diagram

Processes:
1. O2 + 2-oxoglutarate + N6,N6,N6-trimethyl-L-lysine => 3-hydroxy-N6,N6,N6-trimethyl-L-lysine + succinate + CO2
   catalysed by: TMLD; ε-N-trimethyllysine hydroxylase (needs or is activated by Ca2+ [mitochondrial matrix], Fe2+ [mitochondrial matrix], L-ascorbate [mitochondrial matrix]) (inhibited by EDTA [mitochondrial matrix], Mg2+ [mitochondrial matrix], Zn2+ [mitochondrial matrix], Mn2+ [mitochondrial matrix])
2. 3-hydroxy-N6,N6,N6-trimethyl-L-lysine => 4-trimethylammoniobutanal + gly
3. 4-trimethylammoniobutanal + NAD+ + H2O => 2 H+ + NADH + γ-butyrobetaine
   catalysed by: γ-trimethylaminobutyraldehyde dehydrogenase; 4-trimethylaminobutyraldehyde dehydrogenase
4. 2-oxoglutarate + γ-butyrobetaine + O2 => L-carnitine + succinate + CO2
   catalysed by: γ-butyrobetaine dioxygenase; γ-butyrobetaine hydroxylase (needs or is activated by Fe2+, L-ascorbate) (inhibited by p-chloromercuribenzoate, EDTA, mildronate)

Pathway name: L-carnitine biosynthesis

Identifier: PWY-6100
